RHEA:40847: eicosanoyl-CoA + FAD + H(+) = (2E)-eicosenoyl-CoA + FADH2

Left side:
- eicosanoyl-CoA [icosanoyl-CoA(4−)]: CHEBI:57380; formula C41H70N7O17P3S, charge -4; SMILES CCCCCCCCCCCCCCCCCCCC(=O)SCCNC(=O)CCNC(=O)[C@H](O)C(C)(C)COP(=O)([O-])OP(=O)([O-])OC[C@H]1O[C@@H](n2cnc3c(N)ncnc32)[C@H](O)[C@@H]1OP(=O)([O-])[O-]
- FAD [FAD(3−)]: CHEBI:57692; formula C27H30N9O15P2, charge -3; SMILES Cc1cc2nc3c(=O)[n-]c(=O)nc-3n(C[C@H](O)[C@H](O)[C@H](O)COP(=O)([O-])OP(=O)([O-])OC[C@H]3O[C@@H](n4cnc5c(N)ncnc54)[C@H](O)[C@@H]3O)c2cc1C
- H(+) [hydron]: CHEBI:15378; formula H, charge 1; SMILES [H+]
Right side:
- (2E)-eicosenoyl-CoA [trans-2-icosenoyl-CoA(4−)]: CHEBI:74691; formula C41H68N7O17P3S, charge -4; SMILES CCCCCCCCCCCCCCCCC/C=C/C(=O)SCCNC(=O)CCNC(=O)[C@H](O)C(C)(C)COP(=O)([O-])OP(=O)([O-])OC[C@H]1O[C@@H](n2cnc3c(N)ncnc32)[C@H](O)[C@@H]1OP(=O)([O-])[O-]
- FADH2 [FADH2(2−)]: CHEBI:58307; formula C27H33N9O15P2, charge -2; SMILES Cc1cc2c(cc1C)N(C[C@H](O)[C@H](O)[C@H](O)COP(=O)([O-])OP(=O)([O-])OC[C@H]1O[C@@H](n3cnc4c(N)ncnc43)[C@H](O)[C@@H]1O)c1[nH]c(=O)[nH]c(=O)c1N2
Reaction SMILES (left to right): CCCCCCCCCCCCCCCCCCCC(=O)SCCNC(=O)CCNC(=O)[C@H](O)C(C)(C)COP(=O)([O-])OP(=O)([O-])OC[C@H]1O[C@@H](N2C=NC3=C2N=CN=C3N)[C@H](O)[C@@H]1OP(=O)([O-])[O-].CC1=CC2=C(C=C1C)N(C[C@H](O)[C@H](O)[C@H](O)COP(=O)([O-])OP(=O)([O-])OC[C@H]1O[C@@H](N3C=NC4=C3N=CN=C4N)[C@H](O)[C@@H]1O)C1=NC(=O)[N-]C(=O)C1=N2.[H+]>>CCCCCCCCCCCCCCCCC/C=C/C(=O)SCCNC(=O)CCNC(=O)[C@H](O)C(C)(C)COP(=O)([O-])OP(=O)([O-])OC[C@H]1O[C@@H](N2C=NC3=C2N=CN=C3N)[C@H](O)[C@@H]1OP(=O)([O-])[O-].CC1=CC2=C(C=C1C)N(C[C@H](O)[C@H](O)[C@H](O)COP(=O)([O-])OP(=O)([O-])OC[C@H]1O[C@@H](N3C=NC4=C3N=CN=C4N)[C@H](O)[C@@H]1O)C1=C(N2)C(=O)NC(=O)N1
Status: approved, chemically balanced.
Specific form of: a 2,3-saturated acyl-CoA + FAD + H(+) = a (2E)-enoyl-CoA + FADH2 (RHEA:44700)
